Organism: Arabidopsis thaliana

Ligands in cell-cell communication lists:
- RGF1: listed by PlantPhoneDB; from literature

Receptor: AT1G34110